2-Oxo acid + L-Ornithine = L-Amino acid + L-Glutamate 5-semialdehyde ( Arginine and Proline metabolism )

Organism: Homo sapiens
Source: INOH (Pathway Commons 12) MI0020633

Steps:

Reaction 1: Transference
Equation: 2-Oxo-glutaric acid + L-Ornithine <=> L-Glutamate 5-semialdehyde + L-Glutamic acid
Takes place in: cell
Enzyme or catalyst: OAT
Where:
  L-Glutamate 5-semialdehyde = L-glutamic 5-semialdehyde

Participating genes (1): OAT